Pathway figure: Detailed diagram of pathways included in the model(A) VEGFR2 phosphorylation induced by VEGF, receptor internalization, degradation, and recycling
Paper: A mechanistic computational model of HGF-VEGF-mediated endothelial cell proliferation and vascular permeability. Rebeca Hannah de Melo Oliveira, et al. iScience. 2025 Aug 15;28(8). PMC12355113, F2
Text mining of the figure suggests these Homo sapiens genes: GAB2, HGF, CIT, GAB1, GRB2, SRC, AXL, HIF1A, PTEN, PDK1, PAK1

Caption: Detailed diagram of pathways included in the model(A) VEGFR2 phosphorylation induced by VEGF, receptor internalization, degradation, and recycling.(B) HGF activates c-Met, leading to Gab1 and Gab2 phosphorylation and activation.(C) VEGFR2 and c-Met phosphorylation lead to IP3 production, which binds to its receptor and allows calcium release into the cytoplasm from the endoplasmic reticulum (ER), increasing intracellular calcium concentration. Calcium activates eNOS, causing NO production, a process also regulated by Akt, HSP90, and arginine (Arg).(D) Phosphorylated cMet activates PI3K, and phosphorylated VEGFR2 leads to Src phosphorylation and PI3K activation, causing downstream phosphorylation of Akt mediated by mTORC2.(E) Phosphorylated receptors lead to PLCγ phosphorylation and activation, which causes ERK phosphorylation and IP3-mediated increase in intracellular calcium.(F) HIF1/2α is degraded under normoxia but stabilized under hypoxia. Stable HIFs dimerize with HIF1b, regulating VEGF and HGF.(G) Through activation of Src and PI3K, PAK1 can be phosphorylated at different residues, influencing cell response differently. To facilitate interpretation of crosstalk between pathways, shared or “linking” proteins (e.g., pR2, pcMet, PI3K, pAKT, and pPLCγ) are highlighted with distinctive colors, enabling tracking of their roles across signaling modules. VEGF and HGF are indicated in green and yellow, respectively. Basal production and degradation rates are modeled for selected key species
